11beta,17beta-Dihydroxy-12alpha-methylandrost-4-en-3-one
KEGG compound C15434
Also called: 11beta-Hydroxy-12alpha-methyltestosterone

Properties:
Formula: C20H30O3
Exact mass: 318.2195
Mol weight: 318.45

Cross-references:
PubChem: 17396431
ChEBI: 79934
J-GLOBAL: J2.794.462K
